Pathway figure: Biosynthetic pathway for ginsenosides in Panax ginseng
Paper: Alteration of Panax ginseng saponin composition by overexpression and RNA interference of the protopanaxadiol 6-hydroxylase gene (CYP716A53v2). Seong-Bum Park, et al. J Ginseng Res. 2016 Jan;40(1):47-54. PMC4703803, F1

Caption: Biosynthetic pathway for ginsenosides in Panax ginseng. Squalene epoxidase converts squalene to 2,3-oxidosqualene, which is then converted to a triterpene aglycone (dammarenediol-II) by dammarenediol synthase. Dammarenediol-II undergoes oxidation and glycosylation and is finally converted to protopanaxadiol (PPD)- and protopanaxatriol (PPT)-group ginsenosides.
